pdcd10b (ZFIN:ZDB-GENE-040426-2607)
Organism: Danio rerio
Type: Gene Ontology causal activity model

Annotated activities:
- pdcd10b acts causally upstream of or within heart development [genetic interaction: PMID 20592472]
- pdcd10b acts causally upstream of or within blood vessel development [genetic interaction: PMID 22182521]
- pdcd10b acts causally upstream of or within vasculature development [genetic interaction: PMID 20592472]
- pdcd10b acts causally upstream of or within chordate embryonic development [mutant phenotype: PMID 20592472]
- pdcd10b acts causally upstream of or within heart morphogenesis [genetic interaction: PMID 22182521]
- pdcd10b acts causally upstream of or within blood vessel morphogenesis [genetic interaction: PMID 22182521]